QRICH1 (Homo sapiens): relations recorded in Comparative Toxicogenomics Database
Pathway Commons computed the links between genes from records about chemicals. Many just mean that two genes share a chemical or a treatment in the cited papers.

QRICH1 has its state changed by OGA.
QRICH1 is affected by N,N,N',N'-tetrakis(2-pyridylmethyl)ethylenediamine [PMID 12756304]; Vincristine [PMID 17510977]; aflatoxin B1 [PMID 27153756]; aristolochic acid A [PMID 33212167]; benzo[a]pyrene [PMID 27901495]; benzo[a]pyrene diol epoxide I [PMID 19150397]; cadmium atom [PMID 35301059]; diazinon [PMID 22964155]; enzyme inhibitor [PMID 23301498]; genistein [PMID 17510977]; isobutanol [PMID 29432896]; ivermectin [PMID 32959892]; nocodazole [PMID 17510977]; ozone [PMID 35430440]; paclitaxel [PMID 17510977]; trichostatin A [PMID 28542535]; valproic acid [PMID 17292431, 25979313, 29154799]; vincaleukoblastine [PMID 17510977].